Reaction: H2O + N-Acylneuraminate 9-phosphate <-> Phosphate + N-Acylneuraminate (SABIO-RK)
KEGG Reaction: R02597
MetaNetX Reaction: MNXR147714
Rhea Reaction: 13060
MetaCyc Reaction: N-ACYLNEURAMINATE-9-PHOSPHATASE-RXN

Rattus norvegicus: N-acylneuraminate-9-phosphatase (EC 3.1.3.29), Nanp (Q5M969). Source: Subcellular localization and tissue distribution of sialic acid-forming enzymes.  N-acetylneuraminate-9-phosphate synthase and N-acetylneuraminate 9-phosphatase (PMID 6093772).
  - N-Acylneuraminate 9-phosphate + H2O => N-Acylneuraminate + Phosphate; tissue liver; pH 7.2, 37 °C; concentration(N-Acylneuraminate 9-phosphate) 0 to 0.002 M, Km(N-Acylneuraminate 9-phosphate) 0.0014 M